hempseed oil
Homo sapiens, Comparative Toxicogenomics Database, MeSH C000716407

Interactions in context:
- [alpha-Tocopherol co-treated with hempseed oil co-treated with Glycerol co-treated with Propylene Glycol] results in increased secretion of ALB protein (PMID 36372912)
- [hempseed oil co-treated with Glycerol co-treated with Propylene Glycol] results in increased secretion of ALB protein (PMID 36372912)
- [alpha-Tocopherol co-treated with hempseed oil co-treated with Glycerol co-treated with Propylene Glycol] results in decreased secretion of BPIFB1 protein (PMID 36372912)
- [hempseed oil co-treated with Glycerol co-treated with Propylene Glycol] results in decreased secretion of BPIFB1 protein (PMID 36372912)
- [hempseed oil co-treated with Glycerol co-treated with Propylene Glycol] results in increased secretion of GSTP1 protein (PMID 36372912)
- [alpha-Tocopherol co-treated with hempseed oil co-treated with Glycerol co-treated with Propylene Glycol] results in decreased secretion of LGALS3BP protein (PMID 36372912)
- [hempseed oil co-treated with Glycerol co-treated with Propylene Glycol] results in decreased secretion of LGALS3BP protein (PMID 36372912)
- [alpha-Tocopherol co-treated with hempseed oil co-treated with Glycerol co-treated with Propylene Glycol] results in decreased secretion of MUC4 protein (PMID 36372912)
- [hempseed oil co-treated with Glycerol co-treated with Propylene Glycol] results in decreased secretion of MUC4 protein (PMID 36372912)
- [hempseed oil co-treated with Glycerol co-treated with Propylene Glycol] results in increased secretion of SELENBP1 protein (PMID 36372912)
- [alpha-Tocopherol co-treated with hempseed oil co-treated with Glycerol co-treated with Propylene Glycol] results in decreased secretion of SLPI protein (PMID 36372912)
- [hempseed oil co-treated with Glycerol co-treated with Propylene Glycol] results in decreased secretion of SLPI protein (PMID 36372912)
- [hempseed oil co-treated with Glycerol co-treated with Propylene Glycol] results in increased secretion of SOD1 protein (PMID 36372912)
- [alpha-Tocopherol co-treated with hempseed oil co-treated with Glycerol co-treated with Propylene Glycol] results in increased secretion of TF protein (PMID 36372912)
- [hempseed oil co-treated with Glycerol co-treated with Propylene Glycol] results in increased secretion of TF protein (PMID 36372912)

Effects on cell and tissue processes:
- [alpha-Tocopherol co-treated with hempseed oil co-treated with Glycerol co-treated with Propylene Glycol] results in increased cell death, in Bronchi, Epithelial Cells, Cells, Cultured (PMID 36372912)
- [hempseed oil co-treated with Glycerol co-treated with Propylene Glycol] results in increased cell death, in Bronchi, Epithelial Cells, Cells, Cultured (PMID 36372912)
